Organism: Homo sapiens
Assembly: Heterotetramer

Components:
1. CSF1R (Macrophage colony-stimulating factor 1 receptor, UniProt P07333), 2 copies
2. CSF1 (Macrophage colony-stimulating factor 1, UniProt P09603), 2 copies

EC: 2.7.10.1
Rhea reactions: RHEA:10596
EMDB maps: EMD-1977
Evidence: physical interaction evidence used in manual assertion (ECO:0000353); intact:EBI-15956975
References: PMID 30618643, PMID 22153499, PMID 18718581

Complex: Macrophage colony-stimulating factor-1 receptor-ligand complex
Complex Portal accession: CPX-25717
Also called: MCSF-FMS complex

Macrophage attractant cytokine-receptor complex that plays a role in the regulation of hematopoietic precursor cell survival, proliferation and differentiation into heterogeneous populations of monocytes, macrophages, dendritic cells, and bone-resorbing osteoclasts. Also plays a key role in inflammation through its ability to promote the release of pro-inflammatory chemokines. Involved in the reorganization of the actin cytoskeleton and cell migration. CSF1 binding to CSF1R results in receptor phosphorylation and dimerization leading to the activation of several pathways including MAP and SRC kinases, the JAK/STAT, RAS and AMPK1 pathways. The CSF1-CSF1R signalling pathway has overlapping effects with the IL34-CSF1R (CPX-10333) pathway to drive macrophage differentiation but differ in their polarization potential. Uncontrolled expression of CSF1-CSF1R is implicated in both inflammatory diseases, and cancer cell proliferation, invasion and metastases. CSF1-CSFR1 plays a pivotol role in the healthy brain and is essential in brain development, synaptic landscape, infection resolution and neuronal maintenance. CSF1 adjuvant therapy is thought to improve female fertility.

Properties: Two copies of CSF1R bind via their N-terminal immunoglobulin-like (Ig-like C2) domains to dimeric CSF1 while concomitantly making contact between the membrane-proximal domains. The resulting structure is thought to have a two-fold symmetrical axis.

Gene Ontology: receptor complex (GO:0043235); CSF1-CSF1R complex (GO:1990682); transmembrane receptor protein tyrosine kinase activity (GO:0004714); macrophage differentiation (GO:0030225); innate immune response (GO:0045087)